EC 6.2.1.18: citrate-CoA ligase (BRENDA)
Reaction: ATP + citrate + CoA = ADP + phosphate + (3S)-citryl-CoA
Class: Ligases > Forming carbon-sulfur bonds > Acid-thiol ligases
Synonyms: CCS, citryl-CoA synthetase
BRENDA pathways: citric acid cycle
KEGG pathways: Microbial metabolism in diverse environments
MetaCyc pathways: reductive TCA cycle II

Protein:
- Rattus norvegicus, Aquifex aeolicus, Hydrogenobacter hydrogenophilus, Thermocrinis ruber [Lill 1982, Hugler 2007]
- ccsB (Q75VW6), ccsA (Q75VW8) (ccsB (Q75VW6): small subunit, gene ccsB; ccsA (Q75VW8): large subunit, gene ccsA); Hydrogenobacter thermophilus [Takacs-Vesbach 2013]

Natural substrates and products:
- ATP + citrate + CoA -> ADP + phosphate + (3S)-citryl-CoA; Hydrogenobacter thermophilus [Takacs-Vesbach 2013]

Substrates and products:
- ATP + citrate + CoA -> ADP + phosphate + (3S)-citryl-CoA; Rattus norvegicus [Lill 1982]
- ATP + citrate + CoA -> ADP + phosphate + citryl-CoA; Aquifex aeolicus, Thermocrinis ruber, Hydrogenobacter hydrogenophilus [Hugler 2007]

Cofactors:
- ATP; Aquifex aeolicus, Thermocrinis ruber, Hydrogenobacter hydrogenophilus, Hydrogenobacter thermophilus [Hugler 2007, Takacs-Vesbach 2013]

Specific activity:
- 0.071 µmol/min/mg (in 100 mM HEPES/NaOH, pH 8.3, 5 mM dithioerythritol, 5 mM MgCl2, 3 mM ATP, 0.5 mM CoA, 0.4 mM NADH, and 3 mM D-citrate); Aquifex aeolicus [Hugler 2007]
- 0.082 µmol/min/mg (in 100 mM HEPES/NaOH, pH 8.3, 5 mM dithioerythritol, 5 mM MgCl2, 3 mM ATP, 0.5 mM CoA, 0.4 mM NADH, and 3 mM D-citrate); Thermocrinis ruber [Hugler 2007]

Function:
- evolution (phylogenetic analysis of the distribution of the alternative CO2 fixation pathway catalyzed by two separate enzymes, citryl-CoA synthetase and citryl-CoA lyase in Aquificaceae populations, phylogenetic analysis, overview); Hydrogenobacter thermophilus [Takacs-Vesbach 2013]

Source tissue:
- liver; Rattus norvegicus [Lill 1982]

Subunits:
- the enzyme is a component of EC 4.1.3.8; Rattus norvegicus [Lill 1982]

Cloning:
- gene ccsA, DNA and amino acid sequence analysis and phylogenetic analysis; Hydrogenobacter thermophilus [Takacs-Vesbach 2013]

Names used:
- CCS; Aquifex aeolicus, Thermocrinis ruber, Hydrogenobacter hydrogenophilus, Hydrogenobacter thermophilus [Hugler 2007, Takacs-Vesbach 2013]
- citryl-CoA synthetase; Aquifex aeolicus, Thermocrinis ruber, Hydrogenobacter hydrogenophilus, Hydrogenobacter thermophilus [Hugler 2007, Takacs-Vesbach 2013]

References:
[Lill 1982] Lill, U.; Schreil, A.; Eggerer, H. Isolation of enzymically active fragments formed by limited proteolysis (1982), Eur. J. Biochem., 125, 645-650.
[Hugler 2007] Hugler, M.; Huber, H.; Molyneaux, S.J.; Vetriani, C.; Sievert, S.M. Autotrophic CO2 fixation via the reductive tricarboxylic acid cycle in different lineages within the phylum Aquificae: Evidence for two ways of citrate cleavage (2007), Environ. Microbiol., 9, 81-92.
[Takacs-Vesbach 2013] Takacs-Vesbach, C.; Inskeep, W.P.; Jay, Z.J.; Herrgard, M.J.; Rusch, D.B.; Tringe, S.G.; Kozubal, M.A.; Hamamura, N.; Macur, R.E.; Fouke, B.W.; Reysenbach, A.L.; McDermott, T.R.; Jennings, R.d.; Hengartner, N.W.; Xie, G. Metagenome sequence analysis of filamentous microbial communities obtained from geochemically distinct geothermal channels reveals specialization of three aquificales lineages (2013), Front. Microbiol., 4, 84.